# Exportin-2 (gene CSE1L, UniProt P55060, HMDBP08618, locus 20q13); also called Cellular apoptosis susceptibility protein, Chromosome segregation 1-like protein, Exp2, Importin-alpha re-exporter

Organism: Homo sapiens
Location: Nucleus; Cytoplasm
General function: Involved in binding
Specific function: Export receptor for importin-alpha. Mediates importin- alpha re-export from the nucleus to the cytoplasm after import substrates (cargos) have been released into the nucleoplasm. In the nucleus binds cooperatively to importin-alpha and to the GTPase Ran in its active GTP-bound form. Docking of this trimeric complex to the nuclear pore complex (NPC) is mediated through binding to nucleoporins. Upon transit of a nuclear export complex into the cytoplasm, disassembling of the complex and hydrolysis of Ran-GTP to Ran-GDP (induced by RANBP1 and RANGAP1, respectively) cause release of the importin-alpha from the export receptor. CSE1L/XPO2 then return to the nuclear compartment and mediate another round of transport. The directionality of nuclear export is thought to be conferred by an asymmetric distribution of the GTP- and GDP-bound forms of Ran between the cytoplasm and nucleus
Domains: IBN_N (PF03810), Cse1 (PF08506), CAS_CSE1 (PF03378)

## Associated metabolites
Guanosine triphosphate

## Gene Ontology
Component: membrane-bounded organelle; nucleus; intracellular membrane-bounded organelle; organelle; cytoplasm; cell part; intracellular part
Function: binding; nuclear export signal receptor activity; importin-alpha export receptor activity; transporter activity; protein binding; substrate-specific transporter activity; protein transporter activity
Process: protein transport; intracellular protein transport; establishment of localization; cell proliferation; transport

## References
PMID 14702039, PMID 15489334, PMID 19608861, PMID 19413330, PMID 11780052, PMID 16959974, PMID 9323134, PMID 9786944, PMID 7479798, PMID 10331944